glycerol and glycerophosphodiester degradation (PWY0-381)

Organism: Pseudomonas aeruginosa PAO1
Source: PAMDB

Proteins
Glycerol kinase (glpK, PA3582); probable carbohydrate kinase (PA3579); probable glycerophosphoryl diester phosphodiesterase (PA2352); Glycerophosphoryl diester phosphodiesterase (glpQ, PA0347); Aerobic glycerol-3-phosphate dehydrogenase (glpD, PA3584); probable FAD-dependent glycerol-3-phosphate dehydrogenase (PA3025)

Metabolites
H2O; dihydroxyacetone+phosphate; ATP; glycerol; H+; sn-glycerol+3-phosphate; ADP